Urea degradation in Pseudomonas entomophila (strain DSM 28517 / CCUG 61470 / CECT 7985 / L48)

Class: Nitrogen metabolism

Sub-pathway: CO(2) and NH(3) from urea (urease route)
Step 1 of 1: Urease subunit gamma, gene ureA (PSEEN2094), UniProt Q1IBP2, EC 3.5.1.5
  urea + 2 H2O + H(+) = hydrogencarbonate + 2 NH4(+) [RHEA:20557]
  Location: Cytoplasm
  Evidence for the pathway: by sequence model
Step 1 of 1: Urease subunit beta, gene ureB (PSEEN2095), UniProt Q1IBP1, EC 3.5.1.5
  urea + 2 H2O + H(+) = hydrogencarbonate + 2 NH4(+) [RHEA:20557]
  Location: Cytoplasm
  Evidence for the pathway: by sequence model
Step 1 of 1: Urease subunit alpha, gene ureC (PSEEN2096), UniProt Q1IBP0, EC 3.5.1.5
  urea + 2 H2O + H(+) = hydrogencarbonate + 2 NH4(+) [RHEA:20557]
  Cofactors: Ni cation
  Location: Cytoplasm
  Evidence for the pathway: by sequence model
